Curated chemical-gene interactions, Comparative Toxicogenomics Database
Organism: Rattus norvegicus

The compound results in increased activity of protein:
- Cat, Gsr (PMID 17031751)

The compound results in increased expression of protein:
- Gsr (PMID 19911423)

Compound: Metals, Heavy (MeSH D019216)
